Curated chemical-gene interactions, Comparative Toxicogenomics Database
Organism: Rattus norvegicus

Effects on cell and tissue processes:
- the compound results in increased positive regulation of urine volume, in Urine (PMID 8968362)

Compound: Cyclazocine (MeSH D003496)
